Outline of the strategy to create a lactose metabolic pathway
Pydna: a simulation and documentation tool for DNA assembly strategies using python. Filipa Pereira, et al. BMC Bioinformatics. 2015;16(1):142. PMC4472420, F4

Outline of the strategy to create a lactose metabolic pathway. Six cloning vectors were constructed from five PCR products and the pYPKa vector linearized using blunt restriction enzymes ZraI, AjiI or EcoRV (A). Two S. cerevisiae expression vectors were formed by homologous recombination between three PCR products and a linearized pYPKpw vector (B and C). The thick blue line represents the linear pYPKpw vector. The two expression cassettes were fused by homologous recombination into a two gene expression vector (D).

Possible Homo sapiens genes, matched automatically to the figure's text: TPI1
